A drug

Properties
Formula: C21H21ClN4OS. CH4SO3. 3H2O
Exact mass: 562.1323
Mol weight: 563.09

Efficacy
Antipsychotic, Serotonin receptor antagonist, Dopamine D2 receptor antagonist

Diseases
Schizophrenia

Targets
DRD2
HTR2A

Pathways of the targets
Neuroactive ligand-receptor interaction (hsa04080)
Serotonergic synapse (hsa04726)
Dopaminergic synapse (hsa04728)

Interactions
Drug interaction

Class
Neuropsychiatric agent
DG01478  Dopamine antagonist
DG01474  Dopamine D2-receptor antagonist

This drug is Ziprasidone mesylate (USAN).
KEGG drug D02100
Also called: Ziprasidone mesylate hydrate; Geodon (TN)

Classification
Anatomical Therapeutic Chemical (ATC) classification > N NERVOUS SYSTEM > N05 PSYCHOLEPTICS > N05A ANTIPSYCHOTICS > N05AE Indole derivatives > N05AE04 Ziprasidone
USP drug classification > Antipsychotics > 2nd Generation/Atypical > Ziprasidone
Drug groups > Neuropsychiatric agent > DG01478  Dopamine antagonist > DG01474  Dopamine D2-receptor antagonist > DG00892  Ziprasidone
Target-based classification of drugs > G Protein-coupled receptors > Rhodopsin family > Dopamine > DRD2
Target-based classification of drugs > G Protein-coupled receptors > Rhodopsin family > Serotonin > HTR2A

Comment
ATC code: N05AE04
Chemical structure group: DG00892
Product (DG00892): D01939<US> D02100<US>

Cross-references
CAS: 199191-69-0
PubChem: 7849161
LigandBox: D02100
